EC 4.6.1.16: tRNA-intron lyase

Reaction catalysed:
- pretRNA = a 3'-half-tRNA molecule with a 5'-OH end + a 5'-half-tRNA molecule with a 2',3'-cyclic phosphate end + an intron with a 2',3'-cyclic phosphate and a 5'-hydroxyl terminus
Other names: tRNA splicing endonuclease
Comments:
- The enzyme catalyzes the final stage in the maturation of tRNA molecules.
- Formerly EC 3.1.27.9.
Class: Lyases (EC 4.-.-.-) > Phosphorus-oxygen lyases (EC 4.6.-.-) > Phosphorus-oxygen lyases (EC 4.6.1.-)
Cofactors recorded on its proteins: Ca(2+) (1), Mg(2+) (1)

Swiss-Prot proteins (57 in 50 organisms):
- Aeropyrum pernix (strain ATCC 700893 / DSM 11879 / JCM 9820 / NBRC 100138 / K1): endA (Q9YBF1)
- Arabidopsis thaliana (Mouse-ear cress): SEN1 (Q9M1E8), SEN2 (Q9LSS3)
- Archaeoglobus fulgidus (strain ATCC 49558 / DSM 4304 / JCM 9628 / NBRC 100126 / VC-16): endA (O29362)
- Eremothecium gossypii (strain ATCC 10895 / CBS 109.51 / FGSC 9923 / NRRL Y-1056) (Yeast) (Ashbya gossypii): SEN2 (Q74ZY5), SEN34 (Q754T3)
- Gallus gallus (Chicken): TSEN2 (Q5ZIN2)
- Haloarcula marismortui (strain ATCC 43049 / DSM 3752 / JCM 8966 / VKM B-1809) (Halobacterium marismortui): endA (Q5UYF6)
- Halobacterium salinarum (strain ATCC 29341 / DSM 671 / R1): endA (B0R7C0)
- Halobacterium salinarum (strain ATCC 700922 / JCM 11081 / NRC-1) (Halobacterium halobium): endA (Q9HN82)
- Haloferax volcanii (strain ATCC 29605 / DSM 3757 / JCM 8879 / NBRC 14742 / NCIMB 2012 / VKM B-1768 / DS2) (Halobacterium volcanii): endA (O07118)
- Homo sapiens (Human): TSEN2 (Q8NCE0), TSEN34 (Q9BSV6)
- Hyperthermus butylicus (strain DSM 5456 / JCM 9403 / PLM1-5): endA (A2BIW2)
- Methanocaldococcus jannaschii (strain ATCC 43067 / DSM 2661 / JAL-1 / JCM 10045 / NBRC 100440) (Methanococcus jannaschii): endA (Q58819)
- Methanococcoides burtonii (strain DSM 6242 / NBRC 107633 / OCM 468 / ACE-M): endA (Q12X51)
- Methanococcus maripaludis (strain DSM 14266 / JCM 13030 / NBRC 101832 / S2 / LL): endA (Q6LY59)
- Methanococcus vannielii (strain ATCC 35089 / DSM 1224 / JCM 13029 / OCM 148 / SB): endA (A6UPD9)
- Methanopyrus kandleri (strain AV19 / DSM 6324 / JCM 9639 / NBRC 100938): endA (Q8TGZ7)
- Methanosarcina acetivorans (strain ATCC 35395 / DSM 2834 / JCM 12185 / C2A): endA (Q8TGX1)
- Methanosarcina barkeri (strain Fusaro / DSM 804): endA (Q46FK9)
- Methanosarcina mazei (strain ATCC BAA-159 / DSM 3647 / Goe1 / Go1 / JCM 11833 / OCM 88) (Methanosarcina frisia): endA (Q8PZI1)
- Methanothermobacter thermautotrophicus (strain ATCC 29096 / DSM 1053 / JCM 10044 / NBRC 100330 / Delta H) (Methanobacterium thermoautotrophicum): endA (O07165)
- Mus musculus (Mouse): Tsen2 (Q6P7W5), Tsen34 (Q8BMZ5)
- Nanoarchaeum equitans (strain Kin4-M): endA (Q74MP4)
- Natronomonas pharaonis (strain ATCC 35678 / DSM 2160 / CIP 103997 / JCM 8858 / NBRC 14720 / NCIMB 2260 / Gabara) (Halobacterium pharaonis): endA (Q3IU70)
- Neurospora crassa (strain ATCC 24698 / 74-OR23-1A / CBS 708.71 / DSM 1257 / FGSC 987): tsp-2 (Q9P6Y2), tsp-4 (Q7SAK9)
- Oryza sativa subsp. japonica (Rice): Os06g0530700 (Q5Z6B1)
- Picrophilus torridus (strain ATCC 700027 / DSM 9790 / JCM 10055 / NBRC 100828 / KAW 2/3): endA (Q6L1P9)
- Pyrobaculum aerophilum (strain ATCC 51768 / DSM 7523 / JCM 9630 / CIP 104966 / NBRC 100827 / IM2): endA (Q8ZVI1)
- Pyrobaculum arsenaticum (strain DSM 13514 / JCM 11321 / PZ6): endA (A4WLV3)
- Pyrobaculum islandicum (strain DSM 4184 / JCM 9189 / GEO3): endA (A1RSY7)
- Pyrobaculum neutrophilum (strain DSM 2338 / JCM 9278 / NBRC 100436 / V24Sta) (Thermoproteus neutrophilus): endA (B1Y9D1)
- Pyrococcus abyssi (strain GE5 / Orsay): endA (Q9UY33)
- Pyrococcus furiosus (strain ATCC 43587 / DSM 3638 / JCM 8422 / Vc1): endA (Q8U429)
- Pyrococcus horikoshii (strain ATCC 700860 / DSM 12428 / JCM 9974 / NBRC 100139 / OT-3): endA (O58033)
- Rattus norvegicus (Rat): Tsen2 (Q5M954)
- Saccharolobus islandicus (strain L.S.2.15 / Lassen #1) (Sulfolobus islandicus): endA (C3MQX7)
- Saccharolobus islandicus (strain M.14.25 / Kamchatka #1) (Sulfolobus islandicus): endA (C3MWW5)
- Saccharolobus islandicus (strain M.16.27) (Sulfolobus islandicus): endA (C3N6N2)
- Saccharolobus islandicus (strain M.16.4 / Kamchatka #3) (Sulfolobus islandicus): endA (C4KIA4)
- Saccharolobus islandicus (strain Y.G.57.14 / Yellowstone #1) (Sulfolobus islandicus): endA (C3N746)
- Saccharolobus islandicus (strain Y.N.15.51 / Yellowstone #2) (Sulfolobus islandicus): endA (C3NGJ0)
- Saccharolobus solfataricus (strain ATCC 35092 / DSM 1617 / JCM 11322 / P2) (Sulfolobus solfataricus): endA (Q97ZY3)
- Saccharomyces cerevisiae (strain ATCC 204508 / S288c) (Baker's yeast): SEN2 (P16658), SEN34 (P39707)
- Schizosaccharomyces pombe (strain 972 / ATCC 24843) (Fission yeast): sen2 (Q8TFH7), sen34 (O60156)
- Sulfolobus acidocaldarius (strain ATCC 33909 / DSM 639 / JCM 8929 / NBRC 15157 / NCIMB 11770): endA (Q4JAF4)
- Sulfurisphaera tokodaii (strain DSM 16993 / JCM 10545 / NBRC 100140 / 7) (Sulfolobus tokodaii): endA (Q975R3)
- Thermococcus gammatolerans (strain DSM 15229 / JCM 11827 / EJ3): endA (C5A2D9)
- Thermococcus kodakarensis (strain ATCC BAA-918 / JCM 12380 / KOD1) (Pyrococcus kodakaraensis (strain KOD1)): endA (Q5JHP5)
- Thermococcus onnurineus (strain NA1): endA (B6YXU4)
- Thermoplasma acidophilum (strain ATCC 25905 / DSM 1728 / JCM 9062 / NBRC 15155 / AMRC-C165): endA (Q9HIY5)
- Thermoplasma volcanium (strain ATCC 51530 / DSM 4299 / JCM 9571 / NBRC 15438 / GSS1): endA (Q97BQ3)
